Retinoic acid signalling pathway in vertebrates, including the enzymes and nuclear receptors involved in retinoid metabolism and retinoid transfer
Mapping molluscan endocrinology: a systematic and critical appraisal. Konstantinos Panagiotidis, et al. Biol Rev Camb Philos Soc. 2025 Dec 16;101(2). PMC12965858, F13

The retinoic acid signalling pathway in vertebrates, including the enzymes and nuclear receptors involved in retinoid metabolism and retinoid transfer. Biomolecules included in the systematic searches are highlighted by text colour according to the method used for their identification: black (biomolecules not part of the search); grey (biomolecules that were part of the search but not identified); green (biomolecules identified by a chemical assay); blue (biomolecules identified at the DNA/RNA level). Abbreviations: CRABP, cellular retinoic acid‐binding protein; CRBP, cellular retinol‐binding protein; ATRA, all‐trans retinoic acid; 9‐cis‐RA, 9‐cis retinoic acid; 4‐oxo‐RA, 4‐oxo‐retinoic acid; RA, retinoic acid; RPB4, retinol‐binding protein 4. Figure created with BioRender.com. References included in this figure are listed in Appendix S7 (Section 3.10)

Text mining of the figure suggests these Homo sapiens genes: STRA6, RBP4, ADH4, ALDH1A1, ALDH1A3, ALDH1A2
